Epithelial-mesenchymal_transition
Type: phenotype
Organism: Homo sapiens
Identifier: SIGNOR-PH45

Curated causal relations that act on it:
CDH2 (Cadherin-2) up-regulates Epithelial-mesenchymal_transition (phenotype) (indirect).
  Evidence (PMID 31547193; Homo sapiens): N-cadherin is upregulated while E-cadherin is downregulated during EMT in cancers and this "cadherin switch" is associated with enhanced migratory and invasive traits, which caused inferior patient survival rate

FN1 (Fibronectin) up-regulates Epithelial-mesenchymal_transition (phenotype) (indirect).
  Evidence (PMID 28109697; Homo sapiens): Epithelial-Mesenchymal Transition (EMT) is a dynamic process through which epithelial cells transdifferentiate from an epithelial phenotype into a mesenchymal phenotype.Here we investigate the role of the extracellular matrix (ECM) protein fibronectin (FN) in this process. We demonstrate that inhibition of FN fibrillogenesis blocks activation of the Transforming Growth Factor-Beta (TGF-β) signaling pathway via Smad2 signaling, decreases cell migration and ultimately leads to inhibition of EMT.

HIF1A (Hypoxia-inducible factor 1-alpha) up-regulates Epithelial-mesenchymal_transition (phenotype) (indirect).
  Evidence (PMID 27476001; Homo sapiens, prostate cancer cell line): Our present study reveals that DAB2IP prevents EMT and metastasis of prostate cancer through targeting PROX1 gene transcription and destabilizing HIF1α protein, which provides a new insight into mechanism that DAB2IP regulates EMT and PCa metastasis.

KIFC1 (Kinesin-like protein KIFC1) up-regulates Epithelial-mesenchymal_transition (phenotype) (indirect).
  Evidence (PMID 33361741; Homo sapiens): Kinesin Family Member C1 (KIFC1) Regulated by Centrosome Protein E (CENPE) Promotes Proliferation, Migration, and Epithelial-Mesenchymal Transition of Ovarian Cancer

MDK (Midkine) up-regulates Epithelial-mesenchymal_transition (phenotype) (indirect).
  Evidence (PMID 21632553; Homo sapiens, PANC-1 cell): MK overexpression contributes to EMT in pancreatic cancer

MMP2 (72 kDa type IV collagenase) up-regulates Epithelial-mesenchymal_transition (phenotype) (indirect).
  Evidence (PMID 31886121; Homo sapiens): Matrix metalloproteinases (MMPs) play significant roles in cellular regeneration, programmed death, angiogenesis, and many other essential tissular functions, involved in the normal development and also in pathological processes, such as the EMT.

PLAU (Urokinase-type plasminogen activator) up-regulates Epithelial-mesenchymal_transition (phenotype) (indirect).
  Evidence (PMID 19055748; Homo sapiens): Our data show that functional blockade of SNAI1 (SNAI1-dominant negative (DN)) leads to a partial re-expression of E-cadherin, and induces differential expression of EMT-related genes. This is confirmed by RT-PCR of PA system genes, where PAI-1 and uPA are decreased.

PROX1 (Prospero homeobox protein 1) up-regulates Epithelial-mesenchymal_transition (phenotype) (indirect).
  Evidence (PMID 27476001; Homo sapiens, prostate cancer cell line): Our present study reveals that DAB2IP prevents EMT and metastasis of prostate cancer through targeting PROX1 gene transcription and destabilizing HIF1α protein, which provides a new insight into mechanism that DAB2IP regulates EMT and PCa metastasis.

PXDN (Peroxidasin homolog) up-regulates Epithelial-mesenchymal_transition (phenotype) (indirect).
  Evidence (PMID 29305973; Homo sapiens, HeLa cell): Our findings show that Snai1 mediates repression of PXDN and consolidate a role for this ECM-modifier during EMT.

SNAI1 (Zinc finger protein SNAI1) up-regulates Epithelial-mesenchymal_transition (phenotype) (indirect).
  Evidence (PMID 29305973; Homo sapiens, HeLa cell): Our findings show that Snai1 mediates repression of PXDN and consolidate a role for this ECM-modifier during EMT.
  Evidence (PMID 19055748; Homo sapiens): Taken together these results suggest that SNAI1 functional blockade is leading to partial re-expression of E-cadherin (i.e. at the level of transcription), to a decrease in PAI-1 and to a more collective migration, while the parental cells expressing SNAI1 have less E-cadherin, more PAI 1, and migrate individually. We suggest that the present study establishes a relation between SNAI1 function, PAI-1 distribution and EMT status.
  Evidence (PMID 27239445; Homo sapiens, Hep-G2 cell): Compelling evidence has demonstrated that SNAI1 plays a key role in the induction of EMT

SPP1 (Osteopontin) up-regulates Epithelial-mesenchymal_transition (phenotype) (indirect).
  Evidence (PMID 40993391; Homo sapiens, pancreatic ductal carcinoma cell): Epithelial PDAC cells secrete SPP1 to maintain mesenchymal PDAC cells. Immunofluorescence staining of KPCY tumours revealed that SPP1 was predominantly expressed in epithelial PDAC cells (EPCs) and not in vimentin (VIM)-positive mesenchymal PDAC cells (MPCs) (Fig. 1d). Spp1 overexpression induces mesenchymal transition of PDAC.

STAT3 (Signal transducer and activator of transcription 3) up-regulates Epithelial-mesenchymal_transition (phenotype) (indirect).
  Evidence (PMID 26738736; Homo sapiens, fibroblast): Collectively, the activation of IL-6/STAT3 pathway contributed to the PSCs-induced EMT i

VIM (Vimentin) up-regulates Epithelial-mesenchymal_transition (phenotype) (indirect).
  Evidence (PMID 34638469; Homo sapiens): These signalling cascades are also implicated in the induction of EMT via the transcriptional control of EMT-associated transcription factors, such as SNAI1, TWIST, ZEB1, SLUG and TCF3 leading to vimentin expression, as described above (Figure 2).

AXL (Tyrosine-protein kinase receptor UFO) up-regulates the activity of Epithelial-mesenchymal_transition (phenotype) by binding.
  Evidence (PMID 35022267; Homo sapiens, neutrophil): Gas6 and its main receptor AXL are overexpressed in pancreatic cancer and their expression correlates with poor prognosis.Gas6/AXL signalling in cancer cells is associated with tumour cell proliferation, epithelial mesenchymal transition and metastases.

CDH1 (Cadherin-1) down-regulates Epithelial-mesenchymal_transition (phenotype) (indirect).
  Evidence (PMID 15601859): A hallmark characteristic of epithelial tumor progression as well as some processes of normal development is the loss of the epithelial phenotype and acquisition of a motile or mesenchymal phenotype. Such epithelial to mesenchymal transitions are accompanied by the loss of E-cadherin function by either transcriptional or posttranscriptional mechanisms.

CLDN3 (Claudin-3) down-regulates Epithelial-mesenchymal_transition (phenotype) (indirect).
  Evidence (PMID 12668723; Mus musculus): When Snail was overexpressed in cultured mouse epithelial cells, EMT was induced with concomitant repression of the expression of claudins and occludin not only at the protein but also at the mRNA level.

CLDN4 (Claudin-4) down-regulates Epithelial-mesenchymal_transition (phenotype) (indirect).
  Evidence (PMID 12668723; Mus musculus): When Snail was overexpressed in cultured mouse epithelial cells, EMT was induced with concomitant repression of the expression of claudins and occludin not only at the protein but also at the mRNA level.

CLDN7 (Claudin-7) down-regulates Epithelial-mesenchymal_transition (phenotype) (indirect).
  Evidence (PMID 12668723; Mus musculus): When Snail was overexpressed in cultured mouse epithelial cells, EMT was induced with concomitant repression of the expression of claudins and occludin not only at the protein but also at the mRNA level.

GJB2 (Gap junction beta-2 protein) down-regulates Epithelial-mesenchymal_transition (phenotype) (indirect).
  Evidence (PMID 16314317; Homo sapiens): SIP1/ZEB2 is a member of the δEF-1 family of two-handed zinc finger nuclear factors. Here, we show that expression of SIP1 in human epithelial cells results in a clear morphological change from an epithelial to a mesenchymal phenotype. Induction of this epithelial dedifferentiation was accompanied by repression of several cell junctional proteins, with concomitant repression of their mRNA levels. The expression of these transcription factors is associated with epithelial mesenchymal transitions (EMT) during development. we could demonstrate physical interaction at the chromatin level between SIP1 and the promoter regions of E-cadherin, plakophilin 2, connexin 26 and ZO-3, all of which contain SIP1-binding sites. Hence, we have to conclude that E-cadherin and other junctional genes are simultaneously downregulated as part of the SIP1 driven reprogramming during EMT.

HOOK1 (Protein Hook homolog 1) down-regulates Epithelial-mesenchymal_transition (phenotype) (indirect).
  Evidence (PMID 25331952; Homo sapiens, A-549 cell): The epithelial-mesenchymal transition (EMT) is an essential process for embryogenesis. It also plays a critical role in the initiation of tumor metastasis.Overexpression of Hook1 inhibited EMT while knockdown of Hook1 promoted EMT.

OCLN (Occludin) down-regulates Epithelial-mesenchymal_transition (phenotype) (indirect).
  Evidence (PMID 12668723; Mus musculus): When Snail was overexpressed in cultured mouse epithelial cells, EMT was induced with concomitant repression of the expression of claudins and occludin not only at the protein but also at the mRNA level.

PKP2 (Plakophilin-2) down-regulates Epithelial-mesenchymal_transition (phenotype) (indirect).
  Evidence (PMID 16314317; Homo sapiens): SIP1/ZEB2 is a member of the δEF-1 family of two-handed zinc finger nuclear factors. Here, we show that expression of SIP1 in human epithelial cells results in a clear morphological change from an epithelial to a mesenchymal phenotype. Induction of this epithelial dedifferentiation was accompanied by repression of several cell junctional proteins, with concomitant repression of their mRNA levels. The expression of these transcription factors is associated with epithelial mesenchymal transitions (EMT) during development. we could demonstrate physical interaction at the chromatin level between SIP1 and the promoter regions of E-cadherin, plakophilin 2, connexin 26 and ZO-3, all of which contain SIP1-binding sites. Hence, we have to conclude that E-cadherin and other junctional genes are simultaneously downregulated as part of the SIP1 driven reprogramming during EMT.

SPRY4 (Protein sprouty homolog 4) down-regulates Epithelial-mesenchymal_transition (phenotype) (indirect).
  Evidence (PMID 20501643; Homo sapiens, non-small cell lung cancer cell): Spry4 expression induces a reversal of the epithelial to mesenchymal transition characteristic of tumor cells. Treatment of a non-transformed lung epithelial cell line with shRNA to Spry4 led to decreased expression of epithelial markers and increased cell growth, supporting the concept of Spry4 acting as a tumor suppressor.

TJP3 (Tight junction protein ZO-3) down-regulates Epithelial-mesenchymal_transition (phenotype) (indirect).
  Evidence (PMID 16314317; Homo sapiens): SIP1/ZEB2 is a member of the δEF-1 family of two-handed zinc finger nuclear factors. Here, we show that expression of SIP1 in human epithelial cells results in a clear morphological change from an epithelial to a mesenchymal phenotype. Induction of this epithelial dedifferentiation was accompanied by repression of several cell junctional proteins, with concomitant repression of their mRNA levels. The expression of these transcription factors is associated with epithelial mesenchymal transitions (EMT) during development. we could demonstrate physical interaction at the chromatin level between SIP1 and the promoter regions of E-cadherin, plakophilin 2, connexin 26 and ZO-3, all of which contain SIP1-binding sites. Hence, we have to conclude that E-cadherin and other junctional genes are simultaneously downregulated as part of the SIP1 driven reprogramming during EMT.

WNT7A (Protein Wnt-7a) down-regulates Epithelial-mesenchymal_transition (phenotype) (indirect).
  Evidence (PMID 31886205; Homo sapiens, HEP-3B cell): Wnt7a Protein Inhibits Migration of HCC Cells by Downregulating EMT